Possible Homo sapiens genes, matched automatically to the figure's text: TYR

Caption: A hypothetical mechanism for the inhibition of eumelanin synthesis by arbutin involving its tyrosinase (TYR) inhibitory and antioxidant activities. Arbutin inhibits the catalytic activity of TYR. It also scavenges reactive oxygen species (ROS) from various sources that can induce melanin synthesis, apoptosis, or tumorigenesis. It can activate the erythroid 2-associated factor 2 (Nrf2)-antioxidant responsive elements (ARE) pathway to enhance the antioxidant capacity of cells. Increased thiol compounds, such as L-cysteine and glutathione, can react with L-DOPAquinon to form DOPA-thiol conjugates, which enter the pheomelanin synthesis pathway. As a result, eumelanin synthesis via DOPAchrome can be selectively downregulated by arbutin. Inhibitory targets of arbutin are indicated with ⊗.
Paper: Arbutin as a Skin Depigmenting Agent with Antimelanogenic and Antioxidant Properties. Yong Chool Boo. Antioxidants (Basel). 2021 Jul;10(7):1129. PMC8301119, F6
Pathway figure: Arbutin as a Skin Depigmenting Agent with Antimelanogenic and Antioxidant Properties
